# Guanine nucleotide-binding protein G(I)/G(S)/G(O) subunit gamma-T2 (gene GNGT2, UniProt O14610, HMDBP08413, locus 17q21); also called G gamma-C, G-gamma-8, G-gamma-9

Organism: Homo sapiens
Location: Cell membrane; Lipid-anchor; Cytoplasmic side (Potential)
General function: Involved in signal transducer activity
Specific function: Guanine nucleotide-binding proteins (G proteins) are involved as a modulator or transducer in various transmembrane signaling systems. The beta and gamma chains are required for the GTPase activity, for replacement of GDP by GTP, and for G protein- effector interaction
Domains: G-gamma (PF00631)

## Associated metabolites
Guanosine triphosphate; Guanosine diphosphate; Guanosine monophosphate

## Gene Ontology
Component: heterotrimeric g-protein complex; extrinsic to plasma membrane; cell part; extrinsic to membrane; membrane part
Function: signal transducer activity; molecular transducer activity
Process: signaling; signaling pathway; cell surface receptor linked signaling pathway; g-protein coupled receptor protein signaling pathway

## References
PMID 14702039, PMID 15489334, PMID 11714923, PMID 9286705